Participants:
- octadecanoyl-CoA [stearoyl-CoA(4−)]: CHEBI:57394; formula C39H66N7O17P3S, charge -4; SMILES CCCCCCCCCCCCCCCCCC(=O)SCCNC(=O)CCNC(=O)[C@H](O)C(C)(C)COP(=O)([O-])OP(=O)([O-])OC[C@H]1O[C@@H](n2cnc3c(N)ncnc32)[C@H](O)[C@@H]1OP(=O)([O-])[O-]
- 3 x malonyl-CoA [malonyl-CoA(5−)]: CHEBI:57384; formula C24H33N7O19P3S, charge -5; SMILES CC(C)(COP(=O)([O-])OP(=O)([O-])OC[C@H]1O[C@@H](n2cnc3c(N)ncnc32)[C@H](O)[C@@H]1OP(=O)([O-])[O-])[C@@H](O)C(=O)NCCC(=O)NCCSC(=O)CC(=O)[O-]
- 3 x H(+) [hydron]: CHEBI:15378; formula H, charge 1; SMILES [H+]
- 4-hydroxy-6-(2-oxononadecyl)pyran-2-one: CHEBI:84172; formula C24H40O4, charge 0; SMILES CCCCCCCCCCCCCCCCCC(=O)Cc1cc(O)cc(=O)o1
- 3 x CO2 [carbon dioxide]: CHEBI:16526; formula CO2, charge 0; SMILES O=C=O
- 4 x CoA [coenzyme A(4−)]: CHEBI:57287; formula C21H32N7O16P3S, charge -4; SMILES CC(C)(COP(=O)([O-])OP(=O)([O-])OC[C@H]1O[C@@H](n2cnc3c(N)ncnc32)[C@H](O)[C@@H]1OP(=O)([O-])[O-])[C@@H](O)C(=O)NCCC(=O)NCCS
Reaction SMILES (left to right): CCCCCCCCCCCCCCCCCC(=O)SCCNC(=O)CCNC(=O)[C@H](O)C(C)(C)COP(=O)([O-])OP(=O)([O-])OC[C@H]1O[C@@H](N2C=NC3=C2N=CN=C3N)[C@H](O)[C@@H]1OP(=O)([O-])[O-].CC(C)(COP(=O)([O-])OP(=O)([O-])OC[C@H]1O[C@@H](N2C=NC3=C2N=CN=C3N)[C@H](O)[C@@H]1OP(=O)([O-])[O-])[C@@H](O)C(=O)NCCC(=O)NCCSC(=O)CC(=O)[O-].CC(C)(COP(=O)([O-])OP(=O)([O-])OC[C@H]1O[C@@H](N2C=NC3=C2N=CN=C3N)[C@H](O)[C@@H]1OP(=O)([O-])[O-])[C@@H](O)C(=O)NCCC(=O)NCCSC(=O)CC(=O)[O-].CC(C)(COP(=O)([O-])OP(=O)([O-])OC[C@H]1O[C@@H](N2C=NC3=C2N=CN=C3N)[C@H](O)[C@@H]1OP(=O)([O-])[O-])[C@@H](O)C(=O)NCCC(=O)NCCSC(=O)CC(=O)[O-].[H+].[H+].[H+]>>CCCCCCCCCCCCCCCCCC(=O)CC1=CC(O)=CC(=O)O1.O=C=O.O=C=O.O=C=O.CC(C)(COP(=O)([O-])OP(=O)([O-])OC[C@H]1O[C@@H](N2C=NC3=C2N=CN=C3N)[C@H](O)[C@@H]1OP(=O)([O-])[O-])[C@@H](O)C(=O)NCCC(=O)NCCS.CC(C)(COP(=O)([O-])OP(=O)([O-])OC[C@H]1O[C@@H](N2C=NC3=C2N=CN=C3N)[C@H](O)[C@@H]1OP(=O)([O-])[O-])[C@@H](O)C(=O)NCCC(=O)NCCS.CC(C)(COP(=O)([O-])OP(=O)([O-])OC[C@H]1O[C@@H](N2C=NC3=C2N=CN=C3N)[C@H](O)[C@@H]1OP(=O)([O-])[O-])[C@@H](O)C(=O)NCCC(=O)NCCS.CC(C)(COP(=O)([O-])OP(=O)([O-])OC[C@H]1O[C@@H](N2C=NC3=C2N=CN=C3N)[C@H](O)[C@@H]1OP(=O)([O-])[O-])[C@@H](O)C(=O)NCCC(=O)NCCS
Status: approved, chemically balanced.

Enzymes curated in Swiss-Prot (1 proteins, 1 organisms):
- Mycobacterium tuberculosis (strain ATCC 25618 / H37Rv): pks18, Alpha-pyrone synthesis polyketide synthase-like Pks18 (P9WPF1; physiological direction left-to-right; experimental; PMID:12941968, PMID:15984864)

Literature: PMID:15984864, PMID:12941968

These participants make up RHEA:44272: octadecanoyl-CoA + 3 malonyl-CoA + 3 H(+) = 4-hydroxy-6-(2-oxononadecyl)pyran-2-one + 3 CO2 + 4 CoA
